Regulon: EutR regulon
Organism: Sulfitobacter sp. EE-36
Source: RegPrecise 3
Regulator type: Transcription factor
Size: 2 genes in 2 operons
Method: comparative genomics reconstruction; positions are relative to the first gene's start codon
Biological process: Ectoine utilization
Regulator family: GntR/MocR
Regulator locus tag: EE36_14882
Regulog: EutR - Rhodobacterales

Regulated operons:
- yjjS. Sites: ATTGTACC-(1)-ATTACAAT at -109 (score 7.4); ATTGTGTC-(0)-AATACAAT at -35 (score 6.9). Genes: yjjS (EE36_14877): Uncharacterized conserved small protein.
- eutR. Sites: ATTGTATT-(0)-GACACAAT at -79 (score 6.9); ATTGTAAT-(1)-GGTACAAT at -6 (score 7.4). Genes: eutR (EE36_14882): Ectoine utilization regulator, GntR/MocR family.
